# Kpna2 (karyopherin subunit alpha 2)

Organism: Mus musculus
Source: TRRUST v2
Content: regulatory links found by sentence-based text mining and checked by hand

Activated targets (2):
- Klf2 (Kruppel-like transcription factor 2 (lung)): PMID 21664354
- Klf4 (Kruppel-like transcription factor 4 (gut)): PMID 21664354
